Curated chemical-gene interactions, Comparative Toxicogenomics Database
Organism: Rattus norvegicus

The compound results in decreased activity of protein:
- Cyp2b1 (PMID 9242356)

Compound: beta-myrcene (MeSH C008574)
